Palbociclib resistance and MAP kinase pathway inhibition
Palbociclib resistance confers dependence on an FGFR-MAP kinase-mTOR-driven pathway in KRAS-mutant non-small cell lung cancer. Eric Haines, et al. Oncotarget. 2018 Aug 3;9(60):31572-31589. PMC6114982, F8

A. KRAS-mutant NSCLCs signal via the MAP kinase pathway to stimulate cell cycle progression. B. A bFGF autocrine/paracrine loop propagates and maintains palbociclib resistance in NSCLC. Increased signals through MEK-ERK1/2-mTOR enhance the expression, assembly and activity of cyclin D-CDK6, which promotes palbociclib-resistant proliferation and growth and enhances the transcription of the FGFR ligand bFGF. bFGF is secreted, where its activates its receptor to further enhance MEK-ERK1/2 signaling within the individual resistant cell as well as in neighboring cells. Increased MAP kinase activity in the palbociclib-resistant state also leads to increased cyclin E-CDK2 activity. C. MAP kinase pathway inhibition is expected to disrupt the autocrine loop, reducing the expression of D-cyclins and CDK6. MEK inhibition causes increased expression of p27Kip1, as well as a redistribution of p27Kip1 from CDK4/6 to CDK7 with maintenance of the association of p27Kip1 with CDK2. These events block the activating phosphorylation of CDK2 mediated by CAK, and directly block CDK2 activity. Therefore, MAP kinase inhibition reduces the activity of all G1 CDK complexes in palbociclib-resistant cells.

Automatic matches of the figure's words to Homo sapiens gene names (unchecked): KRAS, CDK7, CDK2, CDK6, CDK4, MTOR
